Complex: Kv4.2-Dpp6 channel complex
Organism: Rattus norvegicus
Source: CORUM 5.0

Subunits:
Dpp6
Kcnd2